A KEGG ortholog group

## Pathways
  MAPK signaling pathway (map04010)
  Cardiac muscle contraction (map04260)
  Adrenergic signaling in cardiomyocytes (map04261)
  Oxytocin signaling pathway (map04921)
  Hypertrophic cardiomyopathy (map05410)
  Arrhythmogenic right ventricular cardiomyopathy (map05412)
  Dilated cardiomyopathy (map05414)

## Diseases
  Brugada syndrome (H00728)

## Functional classification
  KEGG Orthology (KO) > Brite Hierarchies > Protein families: signaling and cellular processes > Ion channels
  Ion channels > Voltage-gated cation channels > Calcium channel, voltage-gated (Cav)

Name of this ortholog: voltage-dependent calcium channel beta-2
KEGG ortholog K04863
Symbol: CACNB2

## Genes in model organisms
  Homo sapiens (human): CACNB2
  Mus musculus (house mouse): Cacnb2
  Drosophila melanogaster (fruit fly): Ca-beta
  Caenorhabditis elegans (nematode): ccb-1
  Rattus norvegicus (rat): Cacnb2
  Danio rerio (zebrafish): cacnb2a

## Cross-references
  GO: 0005245
  TC: 8.A.22.1.2

## References
  Colecraft HM et al. Novel functional properties of Ca(2+) channel beta subunits revealed by their expression in adult rat heart cells. J Physiol 541:435-52 (2002) PMID:12042350
